MNXR168902: Delta(7)-sterol 5(6)-desaturase

Reaction: 2 Fe(II)-[cytochrome b5] (MNXM1090125) + O2 (MNXM735438) + lathosterol (MNXM810) = 2 Fe(III)-[cytochrome b5] (MNXM1090126) + 7-dehydrocholesterol (MNXM730454) + 2 H2O (WATER)
Not balanced or not checked.
Compounds:
- Fe(II)-[cytochrome b5] (MNXM1090125; rheaG:10438)
- O2 (MNXM735438; chebi:15379), O2, charge 0, SMILES O=O
- lathosterol (MNXM810; chebi:17168), C27H46O, charge 0, SMILES CC(C)CCC[C@@H](C)[C@H]1CC[C@H]2C3=CC[C@H]4C[C@@H](O)CC[C@]4(C)[C@H]3CC[C@]12C
- Fe(III)-[cytochrome b5] (MNXM1090126; rheaG:10439)
- 7-dehydrocholesterol (MNXM730454; chebi:17759), C27H44O, charge 0, SMILES CC(C)CCC[C@@H](C)[C@H]1CC[C@H]2C3=CC=C4C[C@@H](O)CC[C@]4(C)[C@H]3CC[C@]12C
- H2O (WATER; mnx:WATER), H2O, charge 0, SMILES [H]O[H]
EC numbers: 1.14.19.20 (Delta(7)-sterol 5(6)-desaturase)

The same reaction in each source database:
- Rhea 46556: lathosterol + 2 Fe(II)-[cytochrome b5] + O2 + 2 H(+) = 7-dehydrocholesterol + 2 Fe(III)-[cytochrome b5] + 2 H2O
